Doxorubicin
Macaca fascicularis, Comparative Toxicogenomics Database, MeSH D004317

Doxorubicin results in increased expression of mRNA:
- ASNS, ATF3, CALR, CCND1, CLU, CREB3, CREBRF, CTH, DDIT3, DERL1, DNAJA1, DNAJB11, DNAJB4, DNAJB9, ERN1, GFPT1, HERPUD1, HSP90B1, HSPA4L, HSPA5, LMNA, MBTPS1, MBTPS2, PDIA5, PDIA6, SERP1, SERPINH1, SHC1, SRPRB, SSR1, TMBIM6, TPP1, UBE2W (PMID 30261314)

Doxorubicin results in decreased expression of mRNA:
- CCL2, CREB3L4, DNAJC4, FBXO6, HDGF, HSPB2, HSPB3, HSPB7, KLHDC3 (PMID 30261314)

Doxorubicin affects the expression of mRNA:
- NFE2L2 (PMID 30261314)

Interactions in context:
- ABCC1 protein results in decreased susceptibility to Doxorubicin (PMID 12657726)
